Pathway: L-serine biosynthesis
Organism: Rhodopirellula baltica (strain DSM 10527 / NCIMB 13988 / SH1)

Class: Amino-acid biosynthesis

Sub-pathway: L-serine from 3-phospho-D-glycerate
Step 2 of 3: Phosphoserine aminotransferase, gene serC (RB6246), UniProt Q7UQL3, EC 2.6.1.52
  O-phospho-L-serine + 2-oxoglutarate = 3-phosphooxypyruvate + L-glutamate [RHEA:14329]
  4-(phosphooxy)-L-threonine + 2-oxoglutarate = (R)-3-hydroxy-2-oxo-4-phosphooxybutanoate + L-glutamate [RHEA:16573]
  Cofactors: pyridoxal 5'-phosphate
  Location: Cytoplasm
  Evidence for the pathway: by sequence model
